TDGF1
Type: protein
Organism: Homo sapiens
Identifier: P13385
Protein name: Protein Cripto

Curated causal relations that act on it:
1. NODAL (Nodal homolog) increases the expression of TDGF1 by transcriptional regulation (indirect).
  Evidence (PMID 20383200; Homo sapiens, GBM-8401 cell; Regulation): Nodal induced LIF and Cripto-1 expressions through Smad2 signaling pathway.
2. POU5F1 (POU domain, class 5, transcription factor 1) increases the expression of TDGF1 by transcriptional regulation (indirect).
  Evidence (PMID 17068183; Homo sapiens, embryonic stem cell): To enhance our understanding of the molecular basis of this differentiation event in humans, we used a functional genomics approach involving RNA interference-mediated suppression of OCT4 function in a human ESC line and analysis of the resulting transcriptional profiles to identify OCT4-dependent genes in human cells. We detected altered expression of >1,000 genes, including targets regulated directly by OCT4 either positively (NANOG, SOX2, REX1, LEFTB, LEFTA/EBAF DPPA4, THY1, and TDGF1) or negatively (CDX2, EOMES, BMP4, TBX18, Brachyury [T], DKK1, HLX1, GATA6, ID2, and DLX5), as well as targets for the OCT4-associated stem cell regulators SOX2 and NANOG.
3. SOX17/POU5F1 (complex: POU5F1, SOX17) increases the expression of TDGF1 by transcriptional regulation.
  Evidence (PMID 31583686): Both SOX2 and SOX17 are able to partner with OCT4 and, as a consequence, recognize and bind specific binding motifs.6, 7 In human and mouse ESCs, SOX2/OCT4 bind to canonical motifs (CTTTGTCATGCAAAT-like), which are composite SOX (CATTGTC-like) and OCT (ATGCAAAT-like) motifs This way SOX17 and SOX2 regulate a common set of pluripotency and GC-related genes (PRDM14, DPPA4, TDGF1, NANOG, LIN28A, TRIM71, OTX2, PIM2) (Fig. 6). Additionally, in TCam-2 cells SOX17 binds to compressed motifs or SOX motifs (not bound by SOX2 in ECs), thereby regulating the PGC specifiers PRDM1 and TFAP2C, the GC-related genes NANOS3 and BMP7 and the cancer-related genes MYC and IGF1 (Fig. 6). In 2102EP cells, SOX2 further binds canonical elements or SOX motifs (not bound by SOX17 in TCam-2), regulating additional pluripotency genes (GDF3, LEFTY2, SALL4, SOX2 and POU5F1) (Fig. 6).
4. SOX2/POU5F1 (complex: SOX2, POU5F1) increases the expression of TDGF1 by transcriptional regulation.
  Evidence (PMID 31583686): Both SOX2 and SOX17 are able to partner with OCT4 and, as a consequence, recognize and bind specific binding motifs.6, 7 In human and mouse ESCs, SOX2/OCT4 bind to canonical motifs (CTTTGTCATGCAAAT-like), which are composite SOX (CATTGTC-like) and OCT (ATGCAAAT-like) motifs This way SOX17 and SOX2 regulate a common set of pluripotency and GC-related genes (PRDM14, DPPA4, TDGF1, NANOG, LIN28A, TRIM71, OTX2, PIM2) (Fig. 6). Additionally, in TCam-2 cells SOX17 binds to compressed motifs or SOX motifs (not bound by SOX2 in ECs), thereby regulating the PGC specifiers PRDM1 and TFAP2C, the GC-related genes NANOS3 and BMP7 and the cancer-related genes MYC and IGF1 (Fig. 6). In 2102EP cells, SOX2 further binds canonical elements or SOX motifs (not bound by SOX17 in TCam-2), regulating additional pluripotency genes (GDF3, LEFTY2, SALL4, SOX2 and POU5F1) (Fig. 6).